TRAPPC13: pathway-derived functional interactions
Reactome functional interaction network. Organism: Homo sapiens.

- TRAPPC13 acts on [catalysis] CHM, CHML, GDI1, GDI2, RAB1A.
- TRAPPC13 is functionally linked, without direction, to [same complex] TRAPPC1, TRAPPC10, TRAPPC11, TRAPPC12, TRAPPC2B, TRAPPC2L, TRAPPC3, TRAPPC4, TRAPPC5, TRAPPC6A, TRAPPC6B, TRAPPC8, TRAPPC9.